YNCH0001W (SGD:S000006597)
GO-CAM causal activity model. Organism: Saccharomyces cerevisiae S288C.

Annotated activities:
- YNCH0001W acts in translational elongation [curator inference: PMID 9023104]
- YNCH0001W acts in regulation of translation in response to stress [direct assay: PMID 27609601]
- YNCH0001W has ribosome binding [direct assay: PMID 27609601]
- YNCH0001W has translation repressor activity [direct assay: PMID 27609601]
- YNCH0001W has triplet codon-amino acid adaptor activity [match to sequence model: PMID 9023104]
Other statements:
- YNCH0001W (located in cytosol) [curator inference: PMID 9023104]